MNXR183169: GDP-mannose:N-linked oligosaccharide alpha-1,6-D-mannosyltransferase

Reaction: GDP (MNXM1103285) + (GlcNAc)2(Man)8(Asn)1 (MNXM174085) = GDP-alpha-D-mannose (MNXM1104188) + N-{alpha-Man-(1->3)-[alpha-Man-(1->2)-alpha-Man-(1->6)]-alpha-Man-(1->6)-[alpha-Man-(1->6)-[alpha-Man-(1->2)-alpha-Man-(1->2)]-alpha-Man-(1->3)]-beta-Man-(1->4)-beta-GlcnAc-(1->4)-beta-GlcNAc}-L-Asn residue (MNXM2842)
Not balanced or not checked.
Compounds:
- GDP (MNXM1103285; chebi:58189), C10H12N5O11P2, charge -3, SMILES NC1=NC2=C(N=CN2[C@@H]2O[C@H](COP(=O)([O-])OP(=O)([O-])[O-])[C@@H](O)[C@H]2O)C(=O)N1
- (GlcNAc)2(Man)8(Asn)1 (MNXM174085; seedM:cpd21702)
- GDP-alpha-D-mannose (MNXM1104188; chebi:57527), C16H23N5O16P2, charge -2, SMILES NC1=NC2=C(N=CN2[C@@H]2O[C@H](COP(=O)([O-])OP(=O)([O-])O[C@H]3O[C@H](CO)[C@@H](O)[C@H](O)[C@@H]3O)[C@@H](O)[C@H]2O)C(=O)N1
- N-{alpha-Man-(1->3)-[alpha-Man-(1->2)-alpha-Man-(1->6)]-alpha-Man-(1->6)-[alpha-Man-(1->6)-[alpha-Man-(1->2)-alpha-Man-(1->2)]-alpha-Man-(1->3)]-beta-Man-(1->4)-beta-GlcnAc-(1->4)-beta-GlcNAc}-L-Asn residue (MNXM2842; chebi:59092), C74H122N4O57*2, charge 0, SMILES [*]N[C@@H](CC(=O)N[C@@H]1O[C@H](CO)[C@@H](O[C@@H]2O[C@H](CO)[C@@H](O[C@@H]3O[C@H](CO[C@H]4O[C@H](CO[C@H]5O[C@H](CO)[C@@H](O)[C@H](O)[C@@H]5O[C@H]5O[C@H](CO)[C@@H](O)[C@H](O)[C@@H]5O)[C@@H](O)[C@H](O[C@H]5O[C@H](CO)[C@@H](O)[C@H](O)[C@@H]5O)[C@@H]4O)[C@@H](O)[C@H](O[C@H]4O[C@H](CO[C@H]5O[C@H](CO)[C@@H](O)[C@H](O)[C@@H]5O)[C@@H](O)[C@H](O)[C@@H]4O[C@H]4O[C@H](CO)[C@@H](O)[C@H](O)[C@@H]4O[C@H]4O[C@H](CO)[C@@H](O)[C@H](O)[C@@H]4O)[C@@H]3O)[C@H](O)[C@H]2NC(C)=O)[C@H](O)[C@H]1NC(C)=O)C([*])=O

The same reaction in each source database:
- ModelSEED rxn39783 (GDP-mannose:N-linked oligosaccharide alpha-1,6-D-mannosyltransferase): GDP-mannose + (GlcNAc)2(Man)9(Asn)1 = GDP + (GlcNAc)2(Man)8(Asn)1
